Organism: Vibrio fischeri ES114
Source: RegPrecise 3
Regulator type: Transcription factor
Regulation mode: activator
Size: 1 genes in 1 operons
Method: comparative genomics reconstruction; positions are relative to the first gene's start codon

Regulated operons:
Operon zntA
  Site: ACCTTGGAGTTAACTCTAAGGT at -77 (score 6.9)
  zntA (VF_1522): Lead, cadmium, zinc and mercury transporting ATPase (EC 3.6.3.3) (EC 3.6.3.5)

Regulon: ZntR regulon
Biological process: Zinc resistance
Effector: Zinc ion, (Zn2+)
Regulator family: MerR
Regulator locus tag: VF_2393
Regulog: ZntR - Vibrionales
